Organism: Homo sapiens

Complexes listed under this subunit:
1. HT_SC_Cluster330: VPS36, [this subunit] [Compleat]
2. ESCRT-II complex: VPS36, [this subunit], VPS25 x2 [CORUM, Compleat, ComplexPortal, PDB, hu.MAP, hu.MAP2, hu.MAP3; PMID 24034610, 24456136, 26775243, 14755292, 14519844, 25150593, 12194858, 18539118; PDB:3cuq, PDB:2zme]

Subunit: SNF8